Automatic matches of the figure's words to Homo sapiens gene names (unchecked): CD40, BCR, CARD11, MYD88, BCL10, TRAF2, IRAK4, MALT1, TRAF6, TRAF3, IRAK1, BIRC2, BIRC3, SHARPIN, RELB, RELA

Caption: Overview of the canonical and non-canonical NF-κB signaling pathways. Canonical NF-κB signaling is induced upon activation of cytokine receptors (e.g., TNFR1, IL-1R), pattern recognition Toll-like receptors (TLR) or B cell and T cell antigen receptors (BCR or TCR). Each of the different receptor subtypes employ distinct adaptor proteins and signaling complexes (e.g., Myddosome, CBM) that converge and engage the IKK complex, consisting of the regulatory subunit NEMO and the catalytic subunits IKKα and IKKβ. NEMO is regulated in multiple ways including through linear polyubiquitination by the LUBAC complex consisting of HOIP, HOIL1, and SHARPIN. IKK phosphorylation of serine residues on cytosolic IκBs (IκBα/β/ε) or their precursors triggers IκB ubiquitination and proteosomal degradation. Classical NF-κB dimers, like p50/RelA and p50/c-Rel are released and enter the nucleus to regulate gene expression. Under physiological conditions the canonical NF-κB pathway induces rapid but transient transcriptional responses. Non-canonical NF-κB signaling is regulated by kinase NIK, which is normally degraded in resting cells by an E3 ligase complex consisting of TRAF2/TRAF3 adaptor proteins and the E3 ligases BIRC2/3. Activation of a specific subset of TNFR family members, like CD40, BAFFR, or APRIL, leads to stabilization of NIK via inactivation of the TRAF/BIRC complex. Increased NIK protein levels promote IKKα phosphorylation, which in turn phosphorylates RelB/p100, thereby inducing partial proteosomal processing of p100 leading to release of RelB/p52 dimers that translocate to the nucleus. Non-canonical NF-κB signaling results in a more delayed and sustained transcriptional response
Paper: Novel developments in the pathogenesis and diagnosis of extranodal marginal zone lymphoma. Max I. Schreuder, et al. J Hematop. 2017 Dec;10(3-4):91-107. PMC5712330, F3
Pathway figure: Canonical and non-canonical NFKB signaling pathways
